Candidate Homo sapiens genes, from OCR of the figure and alias matching: IFNG, IFNGR1, IFNGR2, JAK1, TYK2, JAK2, STAT2, IRF9, IRF7, IRF3

Caption: Pathway Builder (Protein Lounge) and the Pathway feature of Resolver were used to visualize the expression of genes from the IFN signaling pathway in HCV-infected mice (A) and patients (B). The expression profiles of individual genes are shown in boxes, and each bar within the box represents one experiment. Color schemes are as indicated in . The reference for each microarray experiment was a pool of normal, uninfected human liver tissue.
Paper: Host-Specific Response to HCV Infection in the Chimeric SCID-beige/Alb-uPA Mouse Model: Role of the Innate Antiviral Immune Response. Kathie-Anne Walters, et al. PLoS Pathog. 2006 Jun;2(6):e59. PMC1480599, F7
Pathway figure: Host-Specific Response to HCV Infection in the Chimeric SCID-beige/Alb-uPA Mouse Model: Role of the Innate Antiviral Immune Response
